Pathway figure: Mucosal Vaccine Delivery Using Mucoadhesive Polymer Particulate Systems
Paper: Mucosal Vaccine Delivery Using Mucoadhesive Polymer Particulate Systems. Chong-Su Cho, et al. Tissue Eng Regen Med. 2021 Oct;18(5):693-712. PMC8310561, F2

Caption: Schematic diagram of various immune responses induced by particulate vaccine system. Upon encounter with an antigen, B cells convert themselves to antibody secreting plasma cells that produce antibodies for excreting the pathogens to mucosal surfaces (mucosal response) whereas dendritic cells (DCs) present the antigen via major histocompatibility complex (MHC) class I and class II molecules to CD8 + and CD4 + T-cells. Activation pathway of CD8 + T cells and CD4 + Th1 cells produces cytotoxicT lymphocytes (CTL) and activated macrophages that kill intracellular pathogens or infected cells (cellular response) while activation pathway of CD4 + Th2 cells produce sactivated B lymphocytes that secrete antibodies for neutralization of extracellular pathogens (humoral response).Adapted from Singh et al., Chitosan-based particulate systems for the delivery of mucosal vaccines against infectious diseases. International Journal of Biological Macromolecules 2018, 110, 54–64, with permission of Elsevier []
